Processing of DNA double-strand break ends

Organism: Gallus gallus
Source: Reactome R-GGA-351468; GO: double-strand break repair via homologous recombination (GO:0000724)

Parent pathway: Homologous recombination repair of replication-independent double-strand breaks

The processing of DNA double strand breaks requires resecting the broken ends followed by association of RPA complexes with ssDNA.

Steps (the source gives no order; links and order are inferred where one step's product is used by another):

(1) Formation of RPA-heterotrimer
Replication Protein A (RPA), the primary single strand DNA-binding protein in eukaryotic cells, is a stable heterotrimeric complex consisting of 70, 32 and 14 kDa subunits (RPA1, RPA2 and RPA3, respectively). RPA coated ssDNA has been implicated as one of the triggers for intra-S phase checkpoint activation. Structural and biochemical studies of human RPA reveal that the protein is composed of six oligosaccharide/oligonucleotide binding folds (OB-folds A-F) of which at least five have single stranded DNA (ssDNA) binding activity (and hence also termed DNA-binding domains [DBDs]). The RPA1 subunit contains DBDs F, A, B, and C, while RPA2 includes DBD-D. The small RPA3 subunit contains OB-fold E which does not appear to bind ssDNA. The chicken RPA heterotrimer complex formation event has been inferred from a combination of the literature on human RPA protein structure and functional studies of chicken RPA.
Inputs: RCF4 (RCJMB04_37a17) + RPA1 (Replication protein A1) + RPA3 (Unknown)
Outputs: RPA heterotrimer
Compartment: nucleoplasm
Where:
  RPA heterotrimer = complex of RCF4 (RCJMB04_37a17), RPA1 (Replication protein A1), RPA3 (Unknown)
References, PMID: 16412704, 10954605, 10449415, 17583916
Next: step 2

(2) Binding of RPA heterotrimer to 3' double stranded DNA break
Upon formation of a double-strand DNA breaks, ssDNA can be formed by a 5’ to 3’ resection from the one of the two ends. The RPA heterotrimer can then bind to the generated ssDNA.
Inputs: 3' ends of DNA double strand break + RPA heterotrimer
Outputs: RPA-coated 3' end of DNA double strand break
Compartment: nucleoplasm
Where:
  RPA-coated 3' end of DNA double strand break = complex of 3' ends of DNA double strand break, RPA heterotrimer
References, PMID: 8396234, 11080452
Follows, from another pathway: Generation of a DNA double strand break (in Chk1-controlled and DNA-damage induced centrosome duplication)
Leads on, in another pathway, to: Phosphorylation of RPA2 by CDC2 kinase (in Homologous recombination repair of replication-dependent DSB)

Participating genes (3): RCJMB04_37a17, RPA1, Unknown